# MYOD/HEB
Type: complex
Organism: Homo sapiens
Identifier: SIGNOR-C128
Members: MYOD1, TCF12

Curated causal relations that act on it:
1. ID1 (DNA-binding protein inhibitor ID-1) down-regulates the activity of MYOD/HEB (complex) by binding.
  Evidence (PMID 9242638; Mus musculus, C3H10T1/2 cell; 2): All three Ids bound with high affinity to E proteins .Each Id was able to disrupt the ability of E protein-MyoD complexes to transactivate from a muscle creatine kinase reporter construct in vivo.
2. ID2 (DNA-binding protein inhibitor ID-2) down-regulates the activity of MYOD/HEB (complex) by binding.
  Evidence (PMID 9242638; Mus musculus, C3H10T1/2 cell; 2): All three Ids bound with high affinity to E proteins .Each Id was able to disrupt the ability of E protein-MyoD complexes to transactivate from a muscle creatine kinase reporter construct in vivo.
3. ID3 (DNA-binding protein inhibitor ID-3) down-regulates the activity of MYOD/HEB (complex) by binding.
  Evidence (PMID 9242638; Mus musculus; 2): All three Ids bound with high affinity to E proteins .Each Id was able to disrupt the ability of E protein-MyoD complexes to transactivate from a muscle creatine kinase reporter construct in vivo.
4. MYOD1 (Myoblast determination protein 1) is a component of MYOD/HEB (complex).
  Evidence (PMID 16847330; Homo sapiens; 2): The MyoD family of basic helix-loop-helix transcription factors function as heterodimers with members of the E-protein family to induce myogenic gene activation.
5. TCF12 (Transcription factor 12) is a component of MYOD/HEB (complex).
  Evidence (PMID 16847330; Homo sapiens; 2): The MyoD family of basic helix-loop-helix transcription factors function as heterodimers with members of the E-protein family to induce myogenic gene activation.